Ionizing radiation-induced DNA damage leads to microcephaly via apoptosis and premature cell differentiation
Adverse outcome pathway 441, AOP-Wiki. Short name: Increased DNA damages during embryonic development lead to microcephaly

Abstract:
Exposures to ionizing radiations during the early phase of embryonic development can alter the process of brain development, increasing the risk of microcephaly. Excessive accumulation of DNA damages in cycling progenitors in the ventricular zone (VZ) and in the subventricular zone (SVZ) activates P53 leading primarily to cellular death via apoptosis and premature neuronal differentiation. Reduction of the progenitors pool consequently affect brain growth leading to microcephaly

Events in order:
1. Molecular initiating event: Deposition of Energy [molecular level]
2. Key event: Increase, DNA damage [molecular level]
3. Key event: Activation of Tumor Protein 53 [cellular level]
4. Key event: Premature cell differentiation [organ level]
5. Key event: Apoptosis [cellular level]
6. Key event: decline, neural progenitor cells [organ level]
7. Adverse outcome: Increase risk, microcephaly [individual level]

Causal links:
- Deposition of Energy -> Increase, DNA damage (adjacent, evidence high)
- Increase, DNA damage -> Activation of Tumor Protein 53 (adjacent, evidence high)
- Activation of Tumor Protein 53 -> Premature cell differentiation (adjacent, evidence moderate)
- Activation of Tumor Protein 53 -> Apoptosis (adjacent, evidence moderate, quantitative understanding low)
- Apoptosis -> decline, neural progenitor cells (adjacent, evidence high, quantitative understanding low)
- Premature cell differentiation -> decline, neural progenitor cells (adjacent, evidence low, quantitative understanding low)
- decline, neural progenitor cells -> Increase risk, microcephaly (adjacent, evidence high, quantitative understanding low)
- Deposition of Energy -> Increase risk, microcephaly (non-adjacent, evidence high)

Prototypical stressors: Ionizing Radiation

Taxa (evidence): Homo sapiens (high), Mus musculus musculus (high), Rattus norvegicus (low)
Life stages: Pregnancy (high)
Sex: Unspecific (high)

Evidence for chemical initiation (Deposition of Energy):
It is well documented that ionizing radiation( (eg. X-rays, gamma, photons, alpha, beta, neutrons, heavy ions) leads to energy deposition on the atoms and molecules of the substrate. Many studies, have demonstrated that the type of radiation and distance from source has an impact on the pattern of energy deposition (Alloni, et al. 2014). High linear energy transfer (LET) radiation has been associated with higher-energy deposits (Liamsuwan et al., 2014) that are more densely-packed and cause more complex effects within the particle track (Hada and Georgakilas, 2008; Okayasu, 2012ab; Lorat et al., 2015; Nikitaki et al., 2016) in comparison to low LET radiation. Parameters such as mean lineal energy, dose mean lineal energy, frequency mean specific energy and dose mean specific energy can impact track structure of the traversed energy into a medium (Friedland et al., 2017). The detection of energy deposition by ionizing radiation can be demonstrated with the use of fluorescent nuclear track detectors (FNTDs). FNTDs used in conjunction with fluorescent microscopy, are able to visualize radiation tracks produced by ionizing radiation (Niklas et al., 2013; Kodaira et al., 2015; Sawakuchi and Akselrod, 2016). In addition, these FNTD chips can quantify the LET of primary and secondary radiation tracks up to 0.47 keV/um (Sawakuchi and Akselrod, 2016). This co-visualization of the radiation tracks and the cell markers enable the mapping of the radiation trajectory to specific cellular compartments, and the identification of accrued damage (Niklas et al., 2013; Kodaira et al., 2015). There are no known chemical initiators or prototypes that can mimic the MIE.

Domain of applicability:
Term Scientific Term Evidence NCBI taxonid
mouse Mus musculus High 10090
human Homo sapiens High 9606
rat Rattus norvegicus High 10114

Known modulating factors:
Modulating Factor (MF) | Influence or Outcome | KER(s) involved
| |